Equation: all-trans-octaprenyl diphosphate + 1,4-dihydroxy-2-naphthoate + H(+) = 2-demethylmenaquinol-8 + CO2 + diphosphate
Participants:
- all-trans-octaprenyl diphosphate [all-trans-octaprenyl diphosphate(3−)]: CHEBI:57711; formula C40H65O7P2, charge -3; SMILES CC(C)=CCC/C(C)=C/CC/C(C)=C/CC/C(C)=C/CC/C(C)=C/CC/C(C)=C/CC/C(C)=C/CC/C(C)=C/COP(=O)([O-])OP(=O)([O-])[O-]
- 1,4-dihydroxy-2-naphthoate: CHEBI:11173; formula C11H7O4, charge -1; SMILES O=C([O-])c1cc(O)c2ccccc2c1O
- H(+) [hydron]: CHEBI:15378; formula H, charge 1; SMILES [H+]
- 2-demethylmenaquinol-8: CHEBI:61873; formula C50H72O2, charge 0; SMILES CC(C)=CCC/C(C)=C/CC/C(C)=C/CC/C(C)=C/CC/C(C)=C/CC/C(C)=C/CC/C(C)=C/CC/C(C)=C/Cc1cc(O)c2ccccc2c1O
- CO2 [carbon dioxide]: CHEBI:16526; formula CO2, charge 0; SMILES O=C=O
- diphosphate [diphosphate(3−)]: CHEBI:33019; formula HO7P2, charge -3; SMILES O=P([O-])([O-])OP(=O)([O-])O
Reaction SMILES (left to right): CC(C)=CCC/C(C)=C/CC/C(C)=C/CC/C(C)=C/CC/C(C)=C/CC/C(C)=C/CC/C(C)=C/CC/C(C)=C/COP(=O)([O-])OP(=O)([O-])[O-].O=C([O-])C1=C(O)C2=C(C=CC=C2)C(O)=C1.[H+]>>CC(C)=CCC/C(C)=C/CC/C(C)=C/CC/C(C)=C/CC/C(C)=C/CC/C(C)=C/CC/C(C)=C/CC/C(C)=C/CC1=C(\O)C2=C(C=CC=C2)/C(O)=C\1.O=C=O.O=P([O-])([O-])OP(=O)([O-])O
Status: approved, chemically balanced.
Specific form of: an all-trans-polyprenyl diphosphate + 1,4-dihydroxy-2-naphthoate + H(+) = a 2-demethylmenaquinol + CO2 + diphosphate (RHEA:26478)

Literature: PMID:9573170, PMID:949474, PMID:7275947

Enzyme classification: EC 2.5.1.74, 1,4-dihydroxy-2-naphthoate polyprenyltransferase
Gene Ontology function: GO:0046428 1,4-dihydroxy-2-naphthoate polyprenyltransferase activity
Cross-references: EcoCyc DMK-RXN; MetaCyc DMK-RXN; KEGG R05617
Rhea entry RHEA:30099.
